Physostigmine
Ovis aries, Comparative Toxicogenomics Database, MeSH D010830

Effects on cell and tissue processes:
- Physostigmine results in decreased cholinesterase activity, in Plasma (PMID 32795450)
